Reaction: 1-Acyl-sn-glycero-3-phosphoethanolamine (18:2(9Z,12Z)) + H2O = linoleic acid (all cis C18:2) n-6 + sn-glycero-3-phosphoethanolamine
Not balanced or not checked.

The same reaction in each source database:
- ModelSEED: H2O + 1-Acyl-sn-glycero-3-phosphoethanolamine (18:2(9Z,12Z)) = H+ + Glycerophosphoethanolamine + linoleic acid (all cis C18:2) n-6

Names: lysophospholipase (18:2(9Z,12Z)); R_LPLPS1AGPE1829Z12Z

Source identifiers: ModelSEED rxn35168
MetaNetX MNXR180869
